Automatic matches of the figure's words to Homo sapiens gene names (unchecked): BHMT, PEMT, HLA-DRB1, MTHFR, CBS, CTH

Caption: SAM serves as the methyl donor for numerous methylation reactions, including DNA methylation and synthesis of phosphatidylcholine. During methyl group donation, SAM is converted into SAH, a potent competitive inhibitor of many methyltransferases including DNMTs. Demethylated SAM then is further processed to Hcy, which in turn is converted back to methionine either through a folate-dependent mechanism (the folate cycle on the right side of the schematic, in which 5-mTHF is the methyl donor in the MS pathway) or a folate-independent mechanism (in the left side of the schematic, in which betaine is the methyl donor in the BHMT pathway). MAT: Methionine adenosyltransferase; PEMT: Phosphatidylethanolamine-N-methyl transferase; MTs: Methyl transferases; DNMTs: DNA methyl transferases; SAHH: SAH hydrolase; Hcy: Homocysteine; BHMT: Betaine homocysteine methyltransferases; MS: Methionine synthase; SHMT: serine hydroxymethyltransferase; MTHFR: methylenetetrahydrofolate reductase; 5-mTHF: 5-methyltetrahydrofolate; 5,10-mTHF: 5,10-methylenetetrahydrofolate; Cob: Cobalamine; Zn: Zinc; CBS: Cystathione-β-synthase; DMG: Dimethylglycine; FAD: Flavin adenine dinucleotide; PE: Phosphatidylethanolamine; PC: Phosphatidylcholine; TS: Thymidylate synthase.
Paper: Activation of the methylation cycle in cells reprogrammed into a stem cell-like state. Salvador Fernández-Arroyo, et al. Oncoscience. 2015;2(12):958-967. PMC4735514, F2
Pathway figure: Activation of the methylation cycle in cells reprogrammed into a stem cell-like state
